Organism: Homo sapiens
Source: CORUM
Cell line: U2OS cells
Purification: coimmunoprecipitation
Reference: PMID 33275894

Subunits (3):
- TPX2 (TPX2 microtubule nucleation factor): Targeting protein for Xklp2
- AURKA (aurora kinase A): Aurora kinase A
- NUMA1 (nuclear mitotic apparatus protein 1): Nuclear mitotic apparatus protein 1

Complex: Aurora A-TPX2-NuMA complex
TPX2 acts as a platform for Aurora-A regulation of NuMA. (PMID: 33275894)
Functions: establishment of mitotic spindle orientation; cellular response to tumor cell
Disease: Aurora-A and its activator TPX2 are frequently overexpressed in cancer. (PMID: 20708655)
